MNXR190818: CMP transport inout via proton symport

Reaction: PMF [side 1] + CMP [side 1] = PMF [side 2] + CMP [side 2]
Mass and charge balanced. Transport between compartments.
Compounds:
- PMF (MNXM01; mnx:PMF), H, charge 1, SMILES [H+]
- CMP (MNXM1103302; chebi:60377), C9H12N3O8P, charge -2, SMILES NC1=NC(=O)N([C@@H]2O[C@H](COP(=O)([O-])[O-])[C@@H](O)[C@H]2O)C=C1

The same reaction in each source database:
- BiGG CMPt6 (CMP transport inout via proton symport): CMP C9H12N3O8P [cytosol] + H+ [cytosol] = CMP C9H12N3O8P [extracellular] + H+ [extracellular]
- ModelSEED rxn05525 (TRANS-RXNAVI-27988.ce.brachyexp.CMP_CMP; CMP transport in/out via proton symport): CMP [outside] + H+ [outside] = CMP [inside] + H+ [inside]
